Reaction: 2-Oxo-4-phenylbutyric acid + an L-alpha-amino acid = 2-Oxo acid + L-homophenylalanine
Not balanced or not checked.
Compounds:
- 2-Oxo-4-phenylbutyric acid (MNXM101665; chebi:181422), C10H10O3, charge 0, SMILES O=C(O)C(=O)CCC1=CC=CC=C1
- an L-alpha-amino acid (MNXM381; chebi:59869), C2H4NO2*, charge 0, SMILES [*][C@H]([NH3+])C(=O)[O-]
- 2-Oxo acid (MNXM730326; seedM:cpd11625), C2O3*, charge -1, SMILES [*]C(=O)C(=O)[O-]
- L-homophenylalanine (MNXM7479; chebi:43103), C10H13NO2, charge 0, SMILES N[C@@H](CCC1=CC=CC=C1)C(=O)O

The same reaction in each source database:
- ModelSEED: L-Amino acid + 2-Oxo-4-phenylbutyric acid = 2-Oxo acid + L-Homophenylalanine

Names: L-amino acid:2-oxo-4-phenylbutyric-acid aminotransferase

Source identifiers: ModelSEED rxn40287
MetaNetX MNXR183424
